Regulon: SAH_riboswitch regulon
Species: Burkholderia xenovorans LB400
Database: RegPrecise 3
Biological process: Methionine metabolism
Effector: S-adenosylhomocysteine
Regulator family: RF01057
Regulog: SAH_riboswitch - Burkholderia
Regulator type: RNA regulatory element
Size: 3 genes in 1 operons
Method: comparative genomics reconstruction; positions are relative to the first gene's start codon

Regulated operons:
Operon ahcY-PF04020-metF
  Element: CGTCTTCGAGGAGCG... at -171 (score 36.6)
  ahcY (Bxe_A0178): Adenosylhomocysteinase (EC 3.3.1.1)
  PF04020 (Bxe_A0179): Predicted membrane protein
  metF (Bxe_A0180): 5,10-methylenetetrahydrofolate reductase (EC 1.5.1.20)
